betaxanthin biosynthesis (via dopamine) (MetaCyc pathway)

2 reactions in ModelSEED biochemistry, ordered through shared intermediates.

1. H+ + L-Dopa => CO2 + Dopamine
  3,4-Dihydroxy-L-phenylalanine carboxy-lyase, rxn01499; EC 4.1.1.25, 4.1.1.28
2. Dopamine + Betalamic acid <=> H2O + Miraxanthin-V
  R08835, rxn15814

Classes: Betalaine Alkaloid Biosynthesis; Alkaloid Biosynthesis; Nitrogen-Containing Secondary Compound Biosynthesis; Secondary Metabolite Biosynthesis

Contained in: superpathway of betalain biosynthesis